Organism: Staphylococcus aureus (strain MW2)

Sub-pathway: CoA from (R)-pantothenate
Step 1 of 5: Type II pantothenate kinase, gene coaW (MW2054), UniProt Q8NVG0, EC 2.7.1.33
  (R)-pantothenate + ATP = (R)-4'-phosphopantothenate + ADP + H(+) [RHEA:16373]
  Location: Cytoplasm
  Evidence for the pathway: by sequence model
Step 4 of 5: Phosphopantetheine adenylyltransferase, gene coaD (MW1007), UniProt P63820, EC 2.7.7.3
  (R)-4'-phosphopantetheine + ATP + H(+) = 3'-dephospho-CoA + diphosphate [RHEA:19801] PMID:24041904
  Cofactors: Mg(2+)
  Regulation: Is inhibited by a series of cycloalkyl pyrimidines, which also show suppression of bacterial growth.
  Location: Cytoplasm
  Evidence for the pathway: by sequence model
Step 5 of 5: Dephospho-CoA kinase, gene coaE (MW1631), UniProt P63832, EC 2.7.1.24
  3'-dephospho-CoA + ATP = ADP + CoA + H(+) [RHEA:18245]
  Location: Cytoplasm
  Function: Catalyzes the phosphorylation of the 3'-hydroxyl group of dephosphocoenzyme A to form coenzyme A.
  Evidence for the pathway: by sequence model

Pathway: coenzyme A biosynthesis (cofactor biosynthesis) in Staphylococcus aureus (strain MW2).
